Organism: Shigella boydii serotype 18 (strain CDC 3083-94 / BS512)

Sub-pathway: D-ribose 5-phosphate from D-ribulose 5-phosphate (non-oxidative stage)
Step 1 of 1: Ribose-5-phosphate isomerase A, gene rpiA (SbBS512_E3334), UniProt B2U0T0, EC 5.3.1.6
  aldehydo-D-ribose 5-phosphate = D-ribulose 5-phosphate [RHEA:14657]
  Function: Catalyzes the reversible conversion of ribose-5-phosphate to ribulose 5-phosphate.
  Evidence for the pathway: by sequence model

Sub-pathway: D-ribulose 5-phosphate from D-glucose 6-phosphate (oxidative stage)
Step 2 of 3: 6-phosphogluconolactonase, gene pgl (SbBS512_E2591), UniProt B2TVG3, EC 3.1.1.31
  6-phospho-D-glucono-1,5-lactone + H2O = 6-phospho-D-gluconate + H(+) [RHEA:12556]
  Evidence for the pathway: by sequence model

Pathway: pentose phosphate pathway (carbohydrate degradation) in Shigella boydii serotype 18 (strain CDC 3083-94 / BS512).
